Btla: innate immunity interactions
Curated in InnateDB. Organism: Mus musculus.

Ptpn11 interacts with Btla (physical association). coimmunoprecipitation, T cell, hybridoma cell line, PMID 12796776; affinity chromatography technology, PMID 15568026